Curated chemical-gene interactions, Comparative Toxicogenomics Database
Organism: organism not stated

The compound results in decreased activity of:
- KCNH2 (PMID 16647228)

Compound: Chloroform (MeSH D002725)
